4-O-beta-D-glucopyranosyl-D-gluconate:phosphate alpha-D-glucosyltransferase
KEGG reaction R10832

Equation:
Cellobionate + Orthophosphate <=> D-Glucose 1-phosphate + D-Gluconic acid

Compounds:
- Orthophosphate (C00009, H3PO4)
- D-Glucose 1-phosphate (C00103, C6H13O9P)
- D-Gluconic acid (C00257, C6H12O7)
- Cellobionate (C20888, C12H22O12)

Substrate-product pairs:
- D-Gluconic acid / Cellobionate (RC00397)

Enzymes:
- cellobionic acid phosphorylase (EC 2.4.1.321)

Orthologs:
- cellobionic acid phosphorylase (K18786)

Cross-references:
- RHEA: 11567
